Model depicting how inner ear polarity is generated in response to extracellular signals
Wnt-dependent regulation of inner ear morphogenesis is balanced by the opposing and supporting roles of Shh. Martin M. Riccomagno, et al. Genes Dev. 2005 Jul 1;19(13):1612-1623. PMC1172066, F8

Model depicting how inner ear polarity is generated in response to extracellular signals. Wnt signals secreted by the dorsal neural tube (dark green) are necessary and sufficient for the regulation of Dlx5/6 in the dorsal otocyst (light green). This contrasts with the function of Shh emanating from the notochord (blue), which specifies ventral otic cell fates by regulating the transcription of genes, including Pax2 and Ngn1 (light blue). The combination of Wnt and Shh signaling activities are required for the maintenance of Gbx2 along the dorsomedial side of the otocyst (green-blue shading). Shh also restricts Wnt pathway activation, and consequently Dlx5/6 expression, to dorsal regions of the otic vesicle. An additional signal secreted from the dorsal neural tube, possibly a Bmp family member (red), restricts Shh target genes to the ventromedial domain of the otocyst. A balance between these dorsal and ventral signals is key to promoting regional identity within the otic epithelium with the ultimate goal of coordinating the morphogenesis of vestibular and auditory organs.

Possible Homo sapiens genes, matched automatically to the figure's text: PAX2, SHH, GBX2
